Reaction: pyruvate [side 1] + (2R)-2-O-(6-phospho-alpha-D-mannosyl)-glycerate [side 1] = (2R)-2-O-(alpha-D-mannosyl)-glycerate [side 2] + phosphoenolpyruvate [side 1]
Mass and charge balanced. Transport between compartments.
Compounds:
- pyruvate (MNXM23; chebi:15361), C3H3O3, charge -1, SMILES CC(=O)C(=O)[O-]
- (2R)-2-O-(6-phospho-alpha-D-mannosyl)-glycerate (MNXM734567; chebi:60331), C9H14O12P, charge -3, SMILES O=C([O-])[C@@H](CO)O[C@H]1O[C@H](COP(=O)([O-])[O-])[C@@H](O)[C@H](O)[C@@H]1O
- (2R)-2-O-(alpha-D-mannosyl)-glycerate (MNXM730320; chebi:57541), C9H15O9, charge -1, SMILES O=C([O-])[C@@H](CO)O[C@H]1O[C@H](CO)[C@@H](O)[C@H](O)[C@@H]1O
- phosphoenolpyruvate (MNXM73; chebi:58702), C3H2O6P, charge -3, SMILES C=C(OP(=O)([O-])[O-])C(=O)[O-]

The same reaction in each source database:
- ModelSEED: Phosphoenolpyruvate [inside] + alpha-Mannosylglycerate [outside] = Pyruvate [inside] + 2(alpha-D-Mannosyl-6-phosphate)-D-glycerate [inside]

Names: RXN0-2522.cp; 2-O-alpha-mannosyl-D-glycerate transport via PEP:Pyr PTS

Source identifiers: ModelSEED rxn08882
MetaNetX MNXR145531
